A biochemical reaction

[Equation]
(R)-2-Hydroxypropyl-CoM <=> (2R)-1,2-Epoxypropane + Coenzyme M

[Compounds]
* Coenzyme M (C03576, C2H6O3S2)
* (R)-2-Hydroxypropyl-CoM (C11496, C5H12O4S2)
* (2R)-1,2-Epoxypropane (C11506, C3H6O)

[Substrate-product pairs]
* Coenzyme M / (R)-2-Hydroxypropyl-CoM (RC00069)
* (R)-2-Hydroxypropyl-CoM / (2R)-1,2-Epoxypropane (RC01464)

Name of this reaction: (R)-2-hydroxypropyl-CoM:2-mercaptoethanesulfonate lyase (epoxyalkane-ring-forming)
KEGG reaction R05761

[Enzymes]
* 2-hydroxypropyl-CoM lyase (EC 4.4.1.23)

[Comment]
* (S)-form (see R05762)

[Cross-references]
* RHEA: 19424
